Events in order:
1. Molecular initiating event: Inhibition, Deiodinase 1 [molecular level]
2. Key event: Decreased, Triiodothyronine (T3) [tissue level]
3. Key event: Reduced, Posterior swim bladder inflation [organ level]
4. Key event: Reduced, Swimming performance [individual level]
5. Adverse outcome: Increased Mortality [population level]
6. Adverse outcome: Decrease, Population growth rate [population level]

Causal links:
- Inhibition, Deiodinase 1 leads to Decreased, Triiodothyronine (T3) (adjacent, evidence low, quantitative understanding low)
- Decreased, Triiodothyronine (T3) leads to Reduced, Posterior swim bladder inflation (adjacent, evidence moderate, quantitative understanding low)
- Reduced, Posterior swim bladder inflation leads to Reduced, Swimming performance (adjacent, evidence moderate, quantitative understanding low)
- Reduced, Swimming performance leads to Increased Mortality (adjacent, evidence moderate, quantitative understanding low)
- Increased Mortality leads to Decrease, Population growth rate (adjacent, evidence moderate, quantitative understanding moderate)
- Inhibition, Deiodinase 1 leads to Reduced, Posterior swim bladder inflation (non-adjacent, evidence moderate, quantitative understanding low)
- Reduced, Posterior swim bladder inflation leads to Increased Mortality (non-adjacent, evidence high, quantitative understanding low)

Taxa (evidence): zebrafish (high), fathead minnow (high)
Life stages: Embryo (high)
Sex: Unspecific (moderate)

Name: Deiodinase 1 inhibition leading to increased mortality via reduced posterior swim bladder inflation
Adverse outcome pathway 157, AOP-Wiki. Short name: DIO1i posterior swim bladder
OECD status: WPHA/WNT Endorsed

Abstract:
This AOP describes the sequence of events leading from deiodinase inhibition to increased mortality via reduced posterior swim bladder inflation. Thyroid hormones (THs) are critical during embryonic development and disruption of the TH system can interfere with normal development. Three types of iodothyronine deiodinases (DIO1-3) have been described in vertebrates that activate or inactivate THs and are therefore important mediators of TH action. While type II deiodinase (DIO2) has thyroxine (T4) as a preferred substrate and is mostly important for converting T4 to the more biologically active triiodothyronine (T3), type I deiodinase is capable of both converting T4 into T3 and converting rT3 to 3,3’ T2. Inhibition of DIO1 thus reduces T3 levels. However, partly because rT3, rather than T4, is the preferred substrate for DIO1, DIO1 inhibition is probably less important in causing reduced T3 levels when compared to DIO2 inhibition. As in amphibians, the transition between the different developmental phases in fish, including maturation and inflation of the swim bladder, is mediated by THs (Brown et al., 1988; Liu and Chan, 2002). The swim bladder is a gas-filled organ that typically consists of two chambers (Robertson et al., 2007). The posterior chamber inflates during early development in the embryonic phase, while the anterior chamber inflates during late development in the larval phase. This AOP describes how DIO1 inhibition results in reduced T3 levels, which prohibit normal inflation of the posterior chamber of the swim bladder in the embryonic phase. The posterior chamber is important for regulating buoyancy and thus for swimming performance (Robertson et al., 2007). Reduced swimming performance reduces chances of survival due to a decreased ability to forage and avoid predators. The final adverse outcome is a decrease of the population trajectory. Since many AOPs eventually lead to this more general adverse outcome at the population level, the more specific and informative adverse outcome at the organismal level, increased mortality, is used in the AOP title. Support for this AOP is mainly based on chemical exposures in zebrafish and fathead minnows (Jomaa et al., 2014; Cavallin et al., 2017; Stinckens et al., 2018) and on knockdown studies of combined inactivation of DIO1 and DIO2 in zebrafish embryos (Walpita et al., 2009, 2010; Heijlen et al., 2014; Bagci et al., 2015).
This AOP is part of a larger AOP network describing how decreased synthesis and/or decreased biological activation of THs leads to incomplete or improper inflation of the swim bladder, leading to reduced swimming performance, increased mortality and decreased population trajectory (Knapen et al., 2018; Knapen et al., 2020; Villeneuve et al., 2018). Other than the difference in deiodinase (DIO) isoform, the current AOP is identical to the corresponding AOP leading from DIO2 inhibition to increased mortality via posterior swim bladder inflation (https://aopwiki.org/aops/155). The overall importance of DIO1 versus DIO2 in fish is not exactly clear. DIO1 inhibitors are often also inhibitors of DIO2 (Olker et al., 2019; Stinckens et al. 2018). In the ToxCast DIO1 inhibition single concentration assay, 219 out of 1820 chemicals were positive and 177 of these were also positive for DIO2 inhibition (viewed on 5/7/2022). This complicates the distinction between the relative contribution of DIO1 and DIO2 inhibition to reduced swim bladder inflation. The current state of the art suggests that DIO2 is more important than DIO1 in regulating swim bladder inflation. Therefore AOP 155 may be of higher biological relevance compared to the AOP that is described here

Background:
The larger AOP network describing the effect of deiodinase and thyroperoxidase inhibition on swim bladder inflation consists of 5 AOPs:
- Deiodinase 2 inhibition leading to increased mortality via reduced posterior swim bladder inflation: https://aopwiki.org/aops/155
- Deiodinase 2 inhibition leading to increased mortality via reduced anterior swim bladder inflation: https://aopwiki.org/aops/156
- Deiodinase 1 inhibition leading to increased mortality via reduced posterior swim bladder inflation : https://aopwiki.org/aops/157
- Deiodinase 1 inhibition leading to increased mortality via reduced anterior swim bladder inflation : https://aopwiki.org/aops/158
- Thyroperoxidase inhibition leading to increased mortality via reduced anterior swim bladder inflation: https://aopwiki.org/aops/159
The development of these AOPs was mainly based on a series of dedicated experiments (using a set of reference chemicals as prototypical stressors) in zebrafish and fathead minnow that form the core of the empirical evidence. Specific literature searches were used to add evidence from other studies, mainly in zebrafish and fathead minnow. No systematic review approach was applied.

Evidence for chemical initiation (Inhibition, Deiodinase 1):
Propylthiouracil (PTU) is the prototypical DIO1 inhibitor in mammals, although teleostean and amphibian DIO1 enzymes are less sensitive to inhibition by PTU (Orozco et al., 2003; Kuiper et al., 2006). Olker et al. (2019) identified 22 DIO1-specific inhibitors using a human recombinant DIO1 enzyme (e.g., genistein, 6-methyl-2-thiouracil, sulfasalazine). Another well-known inhibitor of DIO1 (and DIO2 and 3) is iopanoic acid (IOP). Renko et al. (2003, 2015) pointed out that IOP is actually a substrate of DIO1 (and DIO2 and 3) which is in line with its action as a competitive inhibotor. In fact, many compounds inhibit all three DIO isoforms. Olker et al. (2019) identified 93 compounds that inhibit DIOs 1, 2 and 3.

Regulatory relevance (Increased Mortality):
Increased mortality is one of the most common regulatory assessment endpoints, along with reduced growth and reduced reproduction.

Regulatory relevance (Decrease, Population growth rate):
Maintenance of sustainable fish and wildlife populations (i.e., adequate to ensure long-term delivery of valued ecosystem services) is a widely accepted regulatory goal upon which risk assessments and risk management decisions are based.

Overall assessment:
The attached document includes:
- Support for biological plausibility of KERs
- Support for essentiality of KEs
- Empirical support for KERs
- Dose and temporal concordance table covering the larger AOP network
Overall, the weight of evidence for the sequence of key events laid out in the AOP is moderate, and it should be noted that based on available evidence DIO2 seems to be more important than DIO1 in providing sufficient T3 for swim bladder inflation. The exact underlying mechanism of TH disruption leading to impaired swim bladder inflation is not exactly understood.

Domain of applicability:
Life stage: The current AOP is only applicable to early embryonic development, which is the period where the posterior swim bladder chamber inflates. In all life stages, the conversion of T4 into more biologically active T3 by DIO1 is essential. Inhibition of DIO1 therefore impacts swim bladder inflation in both early and late (https://aopwiki.org/aops/158) developmental life stages.
Taxonomic: Organogenesis of the swim bladder begins with an evagination from the gut. In physostomous fish, a connection between the swim bladder and the gut is retained. In physoclystous fish, once initial inflation by gulping atmospheric air at the water surface has occurred, the swim bladder is closed off from the digestive tract and swim bladder volume is regulated by gas secretion into the swim bladder (Woolley and Qin, 2010). This AOP is currently mainly based on experimental evidence from studies on zebrafish and fathead minnows, physostomous fish with a two-chambered swim bladder. Knowledge could be expanded to physoclistous fish, such as the Japanese rice fish or medaka (Oryzias latipes) that has a single chambered swim bladder that inflates during early development.
Sex: All key events in this AOP are plausibly applicable to both sexes. Sex differences are not often investigated in tests using early life stages of fish. In medaka, sex can be morphologically distinguished as soon as 10 days post fertilization. Females appear more susceptible to thyroid‐induced swim bladder dysfunction compared with males (Godfrey et al., 2019). In zebrafish and fathead minnow, it is currently unclear whether sex-related differences are important in determining the magnitude of the changes of the sequence of events along this AOP. Different fish species have different sex determination and differentiation strategies. Zebrafish do not have identifiable heteromorphic sex chromosomes and sex is determined by multiple genes and influenced by the environment (Nagabhushana and Mishra, 2016). Zebrafish are undifferentiated gonochorists since both sexes initially develop an immature ovary (Maack and Segner, 2003). Immature ovary development progresses until approximately the onset of the third week. Later, in female fish immature ovaries continue to develop further, while male fish undergo transformation of ovaries into testes. Final transformation into testes varies among male individuals, however finishes usually around 6 weeks post fertilization. Since the posterior chamber inflates around 5 days post fertilization in zebrafish, when sex differentiation has not started yet, sex differences are expected to play a minor role in the current AOP. Fathead minnow gonad differentiation also occurs during larval development. Fathead minnows utilize a XY sex determination strategy and markers can be used to genotype sex in life stages where the sex is not yet clearly defined morphologically (Olmstead et al., 2011). Ovarian differentiation starts at 10 dph followed by rapid development (Van Aerle et al., 2004). At 25 dph germ cells of all stages up to the primary oocytes stage were present and at 120 dph, vitellogenic oocytes were present. The germ cells (spermatogonia) of the developing testes only entered meiosis around 90–120 dph. Mature testes with spermatozoa are present around 150 dph. Since the posterior chamber inflates around 6 days post fertilization (1 dph) in fathead minnows, sex differences are expected to play a minor role in the current AOP.

Essentiality of the key events:
Overall, the support for essentiality of the KEs is low. There is ample evidence from combined DIO1 and DIO2 knockdown studies in zebrafish that shows downstream effects, and evidence from both chemical exposure with TH supplementation and knockdown with TH supplementation showing that blocking a KE prevents downstream KEs from occurring. There is no specific evidence for the essentiality of DIO1 inhibition independent of DIO2 inhibition and DIO2 seems more important than DIO1 in providing sufficient T3 for proper swim bladder inflation. Therefore the overall evidence for essentiality is considered low.

Weight of evidence:
Biological plausibility: see Table. Overall, the weight of evidence for the biological plausibility of the KERs in the AOP is moderate since there is empirical support for an association between the sets of KEs and the KERs are plausible based on analogy to accepted biological relationships, but scientific understanding is not completely established.
Empirical support: see Table. Overall, the empirical support for the KERs in the AOP is moderate since dependent changes in sets of KEs following exposure to several specific stressors has been demonstrated, with limited evidence for dose and temporal concordance and some uncertainties.

Quantitative considerations:
Quantitative understanding of this AOP is currently lacking.

Potential applications:
A growing number of environmental pollutants are known to adversely affect the thyroid hormone system, and major gaps have been identified in the tools available for the identification, and the hazard and risk assessment of these thyroid hormone disrupting chemicals. Villeneuve et al. (2014) discussed the relevance of swim bladder inflation as a potential key event and endpoint of interest in fish tests. Knapen et al. (2020) provide an example of how the adverse outcome pathway (AOP) framework and associated data generation can address current testing challenges in the context of fish early-life stage tests, and fish tests in general. While the AOP is only applicable to fish, some of the upstream KEs are relevant across vertebrates. The taxonomic domain of applicability call of the KEs can be found on the respective pages. A suite of assays covering all the essential biological processes involved in the underlying toxicological pathways can be implemented in a tiered screening and testing approach for thyroid hormone disruption in fish, using the levels of assessment of the OECD’s Conceptual Framework for the Testing and Assessment of Endocrine Disrupting Chemicals as a guide. Specifically, for this AOP, deiodinase inhibition can be assessed using an in chemico assay, measurements of T3 levels could be added to the Fish Embryo Acute Toxicity (FET) test (OECD TG 236), the Fish Early Life Stage Toxicity (FELS) Test (OECD TG210) and the Fish Sexual Development test (FSDT) (OECD TG 234), and assessments of posterior chamber inflation and swimming performance could be added to the FELS Test and FSDT.
Thyroid hormone system disruption causes multiple unspecific effects. Addition of TH measurements could aid in increasing the diagnostic capacity of a battery of endpoints since they are specific to the TH system. A battery of endpoints would ideally include the MIE, the AO and TH levels as the causal link. It is also in this philosophy that TH measurements are currently being considered as one of the endpoints in project 2.64 of the OECD TG work plan, “Inclusion of thyroid endpoints in OECD fish Test Guidelines”. While T3 measurements showed low levels of variation and were highly predictive of downstream effects in dedicated experiments to support this AOP, more variability may be present in other studies. Because of the rapid development in fish, it is important to compare T3 levels within specific developmental stages. For example, clear changes in T3 levels have been observed in zebrafish at 14, 21 and 32 dpf (Stinckens et al., 2020) and in fathead minnows at 4, 6, 10, 14, 18 and 21 dpf (Nelson et al., 2016; Cavallin et al., 2017) using liquid chromatography tandem mass spectrometry (LC−MS/MS).
The overall importance of DIO1 versus DIO2 in fish is not exactly clear. The current state of the art suggests that DIO2 is more important than DIO1 in regulating swim bladder inflation. Therefore AOP 155 may be more relevant for applications compared to the AOP that is described here.

References:
Bagci, E., Heijlen, M., Vergauwen, L., Hagenaars, A., Houbrechts, A.M., Esguerra, C.V., Blust, R., Darras, V.M., Knapen, D., 2015. Deiodinase knockdown during early zebrafish development affects growth, development, energy metabolism, motility and phototransduction. PLOS One 10, e0123285.
Brown, C.L., Doroshov, S.I., Nunez, J.M., Hadley, C., Vaneenennaam, J., Nishioka, R.S., Bern, H.A., 1988. MATERNAL TRIIODOTHYRONINE INJECTIONS CAUSE INCREASES IN SWIMBLADDER INFLATION AND SURVIVAL RATES IN LARVAL STRIPED BASS, MORONE-SAXATILIS. Journal of Experimental Zoology 248, 168-176.
Cavallin, J.E., Ankley, G.T., Blackwell, B.R., Blanksma, C.A., Fay, K.A., Jensen, K.M., Kahl, M.D., Knapen, D., Kosian, P.A., Poole, S.T., Randolph, E.C., Schroeder, A.L., Vergauwen, L., Villeneuve, D.L., 2017. Impaired swim bladder inflation in early life stage fathead minnows exposed to a deiodinase inhibitor, iopanoic acid. Environmental Toxicology and Chemistry 36, 2942-2952.
Godfrey A, Hooser B, Abdelmoneim A, Sepulveda MS. 2019. Sex-specific endocrine-disrupting effects of three halogenated chemicals in japanese medaka. Journal of Applied Toxicology. 39(8):1215-1223.
Heijlen, M., Houbrechts, A., Bagci, E., Van Herck, S., Kersseboom, S., Esguerra, C., Blust, R., Visser, T., Knapen, D., Darras, V., 2014. Knockdown of type 3 iodothyronine deiodinase severely perturbs both embryonic and early larval development in zebrafish. Endocrinology 155, 1547-1559.
Jomaa, B., Hermsen, S.A.B., Kessels, M.Y., van den Berg, J.H.J., Peijnenburg, A.A.C.M., Aarts, J.M.M.J.G., Piersma, A.H., Rietjens, I.M.C.M., 2014. Developmental Toxicity of Thyroid-Active Compounds in a Zebrafish Embryotoxicity Test. Altex-Alternatives to Animal Experimentation 31, 303-317.
Knapen, D., Angrish, M.M., Fortin, M.C., Katsiadaki, I., Leonard, M., Margiotta-Casaluci, L., Munn, S., O'Brien, J.M., Pollesch, N., Smith, L.C., Zhang, X.W., Villeneuve, D.L., 2018. Adverse outcome pathway networks I: Development and applications. Environmental Toxicology and Chemistry 37, 1723-1733.
Knapen, D., Stinckens, E., Cavallin, J.E., Ankley, G.T., Holbech, H., Villeneuve, D.L., Vergauwen, L., 2020. Toward an AOP Network-Based Tiered Testing Strategy for the Assessment of Thyroid Hormone Disruption. Environmental Science & Technology 54, 8491-8499.
Liu, Y.W., Chan, W.K., 2002. Thyroid hormones are important for embryonic to larval transitory phase in zebrafish. Differentiation 70, 36-45.
Maack, G., Segner, H., 2003. Morphological development of the gonads in zebrafish. Journal of Fish Biology 62, 895-906.
Nagabhushana A, Mishra RK. 2016. Finding clues to the riddle of sex determination in zebrafish. Journal of Biosciences. 41(1):145-155.
Olmstead AW, Villeneuve DL, Ankley GT, Cavallin JE, Lindberg-Livingston A, Wehmas LC, Degitz SJ. 2011. A method for the determination of genetic sex in the fathead minnow, pimephales promelas, to support testing of endocrine-active chemicals. Environmental Science & Technology. 45(7):3090-3095.
Robertson, G.N., McGee, C.A.S., Dumbarton, T.C., Croll, R.P., Smith, F.M., 2007. Development of the swimbladder and its innervation in the zebrafish, Danio rerio. Journal of Morphology 268, 967-985.
Stinckens, E., Vergauwen, L., Ankley, G.T., Blust, R., Darras, V.M., Villeneuve, D.L., Witters, H., Volz, D.C., Knapen, D., 2018. An AOP-based alternative testing strategy to predict the impact of thyroid hormone disruption on swim bladder inflation in zebrafish. Aquatic Toxicology 200, 1-12.
van Aerle R, Runnalls TJ, Tyler CR. 2004. Ontogeny of gonadal sex development relative to growth in fathead minnow. Journal of Fish Biology. 64(2):355-369.
Villeneuve, D., Angrish, M., Fortin, M., Katsiadaki, I., Leonard, M., Margiotta-Casaluci, L., Munn, S., O'Brien, J., Pollesch, N., Smith, L., Zhang, X., Knapen, D., 2018. Adverse Outcome Pathway Networks II: Network Analytics. Environ Toxicol Chem doi: 10.1002/etc.4124.
Villeneuve, D., Volz, D.C., Embry, M.R., Ankley, G.T., Belanger, S.E., Leonard, M., Schirmer, K., Tanguay, R., Truong, L., Wehmas, L., 2014. Investigating alternatives to the fish early-life stage test: a strategy for discovering and annotating adverse outcome pathways for early fish development. Environmental Toxicology and Chemistry 33, 158-169.
Walpita, C.N., Crawford, A.D., Darras, V.M., 2010. Combined antisense knockdown of type 1 and type 2 iodothyronine deiodinases disrupts embryonic development in zebrafish (Danio rerio). Gen Comp Endocrinol 166, 134-141.
Walpita, C.N., Crawford, A.D., Janssens, E.D., Van der Geyten, S., Darras, V.M., 2009. Type 2 iodothyronine deiodinase is essential for thyroid hormone-dependent embryonic development and pigmentation in zebrafish. Endocrinology 150, 530-539.
Woolley, L.D., Qin, J.G., 2010. Swimbladder inflation and its implication to the culture of marine finfish larvae. Reviews in Aquaculture 2, 181-190.